Type: synthetic organic

Targets:
- δ receptor [OPRD1] (antagonist; pKi 8.2; human; PMID 9686407)
- δ receptor [Oprd1] (antagonist; pIC50 6.7; mouse; PMID 8393575)
- κ receptor [OPRK1] (antagonist, selective; pKi 8.9-11.0; human; PMID 9686407, 7869844, 7624359, 9262330, 2444704)
- κ receptor [Oprk1] (antagonist; pIC50 8.9; mouse; PMID 8393575)
- κ receptor [Oprk1] (antagonist; pKi 9.6-10.7; rat; PMID 8240267, 8240268, 8234341)
- μ receptor [OPRM1] (antagonist; pKi 7.7; human; PMID 9686407)

Ligand: nor-binaltorphimine